FGFBP2 (Homo sapiens): relations recorded in Comparative Toxicogenomics Database
Pathway Commons computed the links between genes from records about chemicals. Many just mean that two genes share a chemical or a treatment in the cited papers.

FGFBP2 has its expression controlled by ESR2 [PMID 20404318].
FGFBP2 is affected by 17beta-estradiol [PMID 20404318]; 2,3,7,8-tetrachlorodibenzodioxine [PMID 36370075]; CGP 52608 [PMID 28238834]; benzo[a]pyrene [PMID 27901495, 30453624]; bisphenol A [PMID 31715268]; cadmium atom [PMID 35301059]; clozapine [PMID 17346280]; lipopolysaccharide [PMID 18192897]; nickel atom [PMID 24768652, 25583101].
FGFBP2 is in a complex with RORA.